RPS17P10 (Homo sapiens): relations recorded in Comparative Toxicogenomics Database

RPS17P10 is affected by carcinogenic agent [PMID 22269147]; mutagen [PMID 22269147].